Schematic illustrates the innate immune components of the homeostatic esophagus, depicting representative molecules, cells, and pathways involved in maintaining barrier integrity and immune balance
The Esophagus as an Immune Organ. Mark Rochman, et al. Nat Rev Gastroenterol Hepatol. 2025 Sep;22(9). PMC12584050, F2

The schematic illustrates the innate immune components of the homeostatic esophagus, depicting representative molecules, cells, and pathways involved in maintaining barrier integrity and immune balance. Pattern recognition receptors (PRRs) and the aryl hydrocarbon receptor (AHR) sense the esophageal environment by detecting microbial-associated molecular patterns, dietary metabolites, and xenobiotics, influencing local immune responses, barrier integrity, and epithelial homeostasis. Structural crosslinked proteins are more prevalent in differentiated epithelial cells. Notably, the TGF-β pathway is likely operational in the basal layer of the epithelium, where TSLP and IL-1 cytokines, like IL-33, are also expressed during inflammation. The zoomed-in image of epithelial cells on the right highlights the proteolytic imbalance in eosinophilic esophagitis (EoE), characterized by elevated CAPN14 and decreased SPINK7 expression, which leads to increased activity of KLK5. This imbalance compromises the epithelial barrier and activates the pro-inflammatory receptor PAR2, resulting in the release of alarmins such as TSLP.CAPN14, calpain 14; DSG1, desmoglein 1; IFNγ, interferon gamma; IκBα, NFκB inhibitor alpha; IL-1, interleukin 1; ILC2, innate lymphoid cell type 2; KLK5, kallikrein 5; NF-κB1, nuclear factor kappa B 1; PADI, peptidyl arginine deiminase; PAR2, protease-activated receptor 2; RipIL-33, ripoptosome IL-33; TSLP, thymic stromal lymphopoietin; SPINK7, serine peptidase inhibitor Kazal type 7; TGF-β, transforming growth factor beta; TGM, transglutaminase

Text mining of the figure suggests these Homo sapiens genes: IFNG, SPINK7, KLK5, CAPN14, DSG1, TSLP
